MNXR188261: Na+/myo-inositol symporter (periplasm)

Reaction: myo-inositol (MNXM1105941) [side 1] + Na(+) (MNXM27) [side 1] = myo-inositol (MNXM1105941) [side 2] + Na(+) (MNXM27) [side 2]
Mass and charge balanced. Transport between compartments.
Compounds:
- myo-inositol (MNXM1105941; chebi:17268), C6H12O6, charge 0, SMILES O[C@H]1[C@H](O)[C@@H](O)[C@H](O)[C@@H](O)[C@H]1O
- Na(+) (MNXM27; chebi:29101), Na, charge 1, SMILES [Na+]

The same reaction in each source database:
- BiGG INOSTt4pp (Na+/myo-inositol symporter (periplasm)): Myo-Inositol [cytosol] + Sodium [cytosol] = Myo-Inositol [periplasm] + Sodium [periplasm]
- BiGG INSTt4 (Inositol transport via sodium symport): Myo-Inositol [cytosol] + Sodium [cytosol] = Myo-Inositol [extracellular] + Sodium [extracellular]
- ModelSEED rxn08752 (Na+/myo-inositol symporter (periplasm); INOSTt4pp; Na+/myo-inositol symporter): L-Inositol [outside] + Na+ [outside] = L-Inositol [inside] + Na+ [inside]
- VMH INSTt4: Sodium [extracellular] + myo-inositol [extracellular] => Sodium [cytosol] + myo-inositol [cytosol]
